Compound: 5-O-Methylembelin
KEGG compound C10373

## Properties
Formula: C18H28O4
Exact mass: 308.1988
Mol weight: 308.41

## Classification
Lipids > PK  Polyketides > PK15 Phenolic lipids > PK1505 Alkyl hydroquinones and derivatives

## Cross-references
CAS: 56005-10-8
PubChem: 12559
LIPIDMAPS: LMPK15050007
KNApSAcK: C00002842
NIKKAJI: J638.074C
